Reaction: L-Ornithine <-> L-Proline + NH3 (SABIO-RK)
Pathways: Arginine and proline metabolism; Biosynthesis of amino acids; Biosynthesis of secondary metabolites; Metabolic pathways
KEGG Reaction: R00671
MetaNetX Reaction: MNXR102218
Rhea Reaction: 24369
MetaCyc Reaction: ORNITHINE-CYCLODEAMINASE-RXN

Agrobacterium tumefaciens: ornithine cyclodeaminase (EC 4.3.1.12), ocd (P09773). Source: Ornithine cyclodeaminase from Ti plasmid C58: DNA sequence, enzyme properties and regulation of activity by arginine (PMID 3281832).
  - L-Ornithine => L-Proline + NH3; rate law Michaelis-Menten; recombinant; pH 8.5, 30 °C; Km(L-Ornithine) 0.0017 M, concentration(L-Ornithine) 0.0001 to 0.016 M, concentration(unknown compound) 2.75 mg/ml
  - L-Ornithine => NH3 + L-Proline; activated by L-Arginine; rate law Michaelis-Menten; recombinant; pH 8.5, 30 °C; concentration(unknown compound) 2.75 mg/ml, concentration(L-Ornithine) 0.0001 to 0.016 M, Km(L-Ornithine) 0.00025 M, concentration(L-Arginine) 0.001 M
  - L-Ornithine => L-Proline + NH3; cofactor NAD+; rate law Michaelis-Menten; recombinant; pH 8.5, 30 °C; concentration(unknown compound) 2.75 mg/ml, Km(NAD+) 7.5e-06 to 8.5e-06 M, concentration(L-Ornithine) 0.001 M
  - L-Ornithine => L-Proline + NH3; activated by L-Arginine; cofactor NAD+; rate law Michaelis-Menten; recombinant; pH 8.5, 30 °C; concentration(L-Ornithine) 0.000117 M, concentration(unknown compound) 2.75 mg/ml, concentration(L-Arginine) 0.001 M, Km(NAD+) 7.5e-06 to 8.5e-06 M